A lipid-related gene of Arabidopsis thaliana (LIPID MAPS Proteome Database).

Summary: Encodes a novel Myc-related bHLH transcription factor that has transcriptional activation activity in the dark. It is a key negative regulator of phytochrome-mediated seed germination and acts by inhibiting chlorophyll biosynthesis, light-mediated suppression of hypocotyl elongation and far-red light-mediated suppression of seed germination, and promoting negative gravitropism in hypocotyls. Light reduces this activity in a phy-dependent manner. The protein preferentially interacts with the Pfr forms of Phytochrome A (PhyA) and Phytochrome B (PhyB), is physically associated with APRR1/TOC1 and is degraded in red (R) and far-red (FR) light through the ubiquitin (ub)-26S proteasome pathway to optimize photomorphogenic development in Arabidopsis. It also negatively regulates GA3 oxidase expression.
Disruption Phenotype: Plants overaccumulate free protochlorophyllide in the darkness and exhibit photooxidative damage (bleaching) in subsequent light, probably caused by the photosensitizing activity of this tetrapyrrole intermediate. {ECO:0000269 PubMed:15448264, ECO:0000269 PubMed:18591656}.
Function: Transcription activator. Regulates negatively chlorophyll biosynthesis and seed germination in the dark, and lightinduced degradation of PIF1 relieves this negative regulation to promote photomorphogenesis. Binds to the G-box motif (5'- CACGTG-3') found in many light-regulated promoters. Promotes the expression of SOM, and thus modulates responses to abscisic acid (ABA) and gibberellic acid (GA). {ECO:0000269 PubMed:15448264, ECO:0000269 PubMed:16359394, ECO:0000269 PubMed:18487351, ECO:0000269 PubMed:18539749, ECO:0000269 PubMed:18591656}.
Induction: Repressed by red (R) and far red (FR) light treatments in a phyB- and phyA-dependent manner. {ECO:0000269 PubMed:15448264}.
Ptm: Phosphorylated and ubiquitinated after an exposure to light (especially red and far-red), in a phytochrome-dependent manner. Modified proteins undergo a proteasome-dependent degradation. Its stability and degradation plays a central role in photomorphogenesis of seedlings. {ECO:0000269 PubMed:16359394, ECO:0000269 PubMed:18539749}.
Similarity: Contains 1 bHLH (basic helix-loop-helix) domain. {ECO:0000255 PROSITE-ProRule:PRU00981}.
Subcellular Location: Nucleus {ECO:0000255 PROSITE- ProRule:PRU00981, ECO:0000269 PubMed:15448264, ECO:0000269 PubMed:16359394}.
Subunit: Homodimer (Probable). Interacts with the photoactivated conformer (Pfr) of phytochromes A and B, PHYA and PHYB. Interacts also with APRR1/TOC1. Binds to RGL2, RGA and FHY3 (via N- terminus). {ECO:0000269 PubMed:12826627, ECO:0000269 PubMed:15448264, ECO:0000269 PubMed:18539749, ECO:0000269 PubMed:20093430, ECO:0000269 PubMed:22634759, ECO:0000305}.
Tissue Specificity: Expressed constitutively in roots, leaves, stems, and flowers. {ECO:0000269 PubMed:12679534}.
GO function: DNA binding (IDA); identical protein binding (IPI); phytochrome binding (IDA); sequence-specific DNA binding transcription factor activity (IDA)
GO process: chlorophyll biosynthetic process (IMP); gibberellic acid mediated signaling pathway (IMP); heme biosynthetic process (IMP); negative gravitropism (IMP); negative regulation of photomorphogenesis (IMP); negative regulation of seed germination (IMP); red light signaling pathway (IDA); regulation of photomorphogenesis (TAS); regulation of seed germination (TAS); regulation of transcription, DNA-templated (IMP); transcription, DNA-templated (IEA)
GO component: nucleus (IDA)
Domains: Myc-type, basic helix-loop-helix (bHLH) domain

This is PIL5, transcription factor PIF1 (Arabidopsis thaliana).